# Casein kinase II (beta-dimer, alpha, alpha')

Organism: Bos taurus
Source: CORUM
Purification: coimmunoprecipitation
Reference: PMID 7768894

Subunits (3):
- CSNK2A1 (casein kinase 2 alpha 1): Casein kinase II subunit alpha
- CSNK2A2 (casein kinase 2 alpha 2): Casein kinase II subunit alpha'
- CSNK2B (casein kinase 2 beta): Casein kinase II subunit beta

Synonyms: CKII complex
Functions: protein phosphorylation
